# chlorophyllase
KEGG ortholog K08099
EC: 3.1.1.14

## Reactions catalysed
- Chlorophyll a + H2O <=> Chlorophyllide + Phytol (R05618)
- Chlorophyll b + H2O <=> Chlorophyllide b + Phytol (R09068)

## Pathways
- Porphyrin metabolism (map00860)
- Metabolic pathways (map01100)
- Biosynthesis of secondary metabolites (map01110)

## Functional classification
- Enzymes > 3. Hydrolases > 3.1  Acting on ester bonds > 3.1.1  Carboxylic-ester hydrolases > 3.1.1.14  chlorophyllase

## Genes in model organisms
- Arabidopsis thaliana (thale cress): CLH1, CLH2
- Oryza sativa japonica (Japanese rice): 4348648

## Cross-references
- GO: 0047746

## References
- Tsuchiya T et al. Cloning of chlorophyllase, the key enzyme in chlorophyll degradation: finding of a lipase motif and the induction by methyl jasmonate. Proc Natl Acad Sci U S A 96:15362-7 (1999) doi:10.1073/pnas.96.26.15362
